Ketolysis (Dmel)
Organism: Drosophila melanogaster
Type: Gene Ontology causal activity model

Activities:
1. 3-hydroxybutyrate dehydrogenase activity, enabled by CG8888 [GO_REF:0000024]
   (R)-3-hydroxybutyrate => acetoacetate [GO_REF:0000024]
   occurs in: mitochondrion [GO_REF:0000024]
   part of: ketone body catabolic process [GO_REF:0000024]
2. succinyl-CoA:3-oxo-acid CoA-transferase activity, enabled by Scot [PMID 24100554]
   acetoacetate => acetoacetyl-CoA(4-)
   occurs in: mitochondrion [GO_REF:0000024]
   part of: ketone body catabolic process [PMID 39824470]
3. acetyl-CoA C-acetyltransferase activity, enabled by Acat1 [GO_REF:0000024]
   acetoacetyl-CoA(4-) => acetyl-CoA(4-) [GO_REF:0000024]
   occurs in: mitochondrion [PMID 19317464]
   part of: ketone body catabolic process [GO_REF:0000024]

Gene products: Acat1, CG8888, Scot